# UCHL1
Organism: Homo sapiens
Identifier: P09936
Protein name: Ubiquitin carboxyl-terminal hydrolase isozyme L1

Regulation collected from pathway and interaction resources:
- REST (RE1-silencing transcription factor) represses transcription of UCHL1 [ExTRI, HTRI, HTRIdb, NTNU.Curated, DoRothEA confidence D; PMID 17823282, 21210816]
- CREB1 (Cyclic AMP-responsive element-binding protein 1) induces transcription of UCHL1 [ExTRI, NTNU.Curated; PMID 21210816]
- E2F4 (Transcription factor E2F4) regulates transcription of UCHL1 [HTRIdb; PMID 17531812]
- YY1 (Transcriptional repressor protein YY1) induces transcription of UCHL1 [ExTRI, NTNU.Curated; PMID 21210816]
- Binding partners, no direction known: APP [HINT, InnateDB, IntAct, SPIKE; PMID 16049941, 32814053, 17145710]; ATG5 [HINT, IntAct, SPIKE; PMID 17353931, 32814053, 17145710]; CBX1 [HPRD, IntAct, SPIKE; PMID 16169070, 32814053]; CDKN1B [HPRD, SPIKE; PMID 12082530, 16189514]; COPS5 [HPRD, Lit-BM-17, SPIKE; PMID 12082530, 16713569]; EGFR [HINT, IntAct, Lit-BM-17; PMID 20029029, 32042339, 31980649]; EIF1B [HINT, IntAct, SPIKE; PMID 17353931, 32814053, 17145710]; IKBKE [HINT, IntAct, SPIKE; PMID 17353931, 32814053, 17145710]; NEDD8 [HPRD, IntAct, SPIKE; PMID 16169070, 32814053]; RANBP9 [HPRD, SPIKE; PMID 12082530, 17145710]; TRAF6 [HINT, IntAct, SPIKE; PMID 17353931, 32814053, 17145710]; UBE2I [HINT, HPRD, SPIKE; PMID 12082530, 17145710]; USP21 [HINT, IntAct; PMID 19615732, 32814053]

Intercellular roles and location: intracellular, receptor, transmembrane
SIGNOR pathways: Parkinson